Pathway figure: Alzheimer's related modulation of GluA1 and consequent pathology
Paper: Emerging role of AMPA receptor subunit GluA1 in synaptic plasticity: Implications for Alzheimer's disease. Wenrui Qu, et al. Cell Prolif. 2021 Jan;54(1):e12959. PMC7791177, F2
Candidate Homo sapiens genes, from OCR of the figure and alias matching: DLG4, GRIA1

Caption: Alzheimer's related modulation of GluA1 and consequent pathology. A, M1 receptor activation can rescue cognitive impairment through modulation of GluA1 S845 phosphorylation and downstream incorporation with PSD‐95, a pathway that is compromised by Aβ aggregation. B, Aβ reduces PSD‐95, a protein involved in recruiting and anchoring glutamate receptor subunits to the post‐synaptic density. In agreement, we observed early reductions in surface expression of glutamate receptor subunit GluA1. C. Aβ oligomers cause mislocalization of tau protein to the dendritic spines. There, calcineurin‐mediated dephosphorylation of GluA1 S845 triggers a pathological cascade or rapid AMPAR insertion and acute neurotoxicity. D, Aβ oligomers impair synaptic function by decreasing the amplitude of mEPSCs
